Organism: Leptospira biflexa serovar Patoc (strain Patoc 1 / ATCC 23582 / Paris)

Sub-pathway: L-arginine from L-ornithine and carbamoyl phosphate
Step 2 of 3: Argininosuccinate synthase, gene argG (LEPBI_I0087), UniProt B0SJR2, EC 6.3.4.5
  L-citrulline + L-aspartate + ATP = 2-(N(omega)-L-arginino)succinate + AMP + diphosphate + H(+) [RHEA:10932]
  Location: Cytoplasm
  Evidence for the pathway: by sequence model
Step 3 of 3: Argininosuccinate lyase, gene argH (LEPBI_I1606), UniProt B0SR12, EC 4.3.2.1
  2-(N(omega)-L-arginino)succinate = fumarate + L-arginine [RHEA:24020]
  Location: Cytoplasm
  Evidence for the pathway: by sequence model

Pathway: L-arginine biosynthesis (amino-acid biosynthesis) in Leptospira biflexa serovar Patoc (strain Patoc 1 / ATCC 23582 / Paris).
